# myosin XV
KEGG ortholog K10361
Symbol: MYO15

## Pathways
  Motor proteins (map04814)

## Diseases
  Deafness, autosomal recessive (H00605)
  Bilateral sudden sensorineural hearing loss (H01705)

## Functional classification
  KEGG Orthology (KO) > Brite Hierarchies > Protein families: signaling and cellular processes > Cytoskeleton proteins
  KEGG Orthology (KO) > Brite Hierarchies > Protein families: signaling and cellular processes > Exosome
  Cytoskeleton proteins > Eukaryotic cytoskeleton proteins > Actin filaments / Microfilaments > Actin-binding proteins > Myosins
  Exosome > Exosomal proteins > Exosomal proteins of other body fluids (saliva and urine)

## Genes in model organisms
  Homo sapiens (human): MYO15A, MYO15B
  Mus musculus (house mouse): Myo15a, Myo15b
  Drosophila melanogaster (fruit fly): Myo10A
  Rattus norvegicus (rat): Myo15a, Myo15b
  Danio rerio (zebrafish): myo15aa, myo15ab, myo15b

## Cross-references
  GO: 0000146

## References
  Belyantseva IA et al. Myosin XVa localizes to the tips of inner ear sensory cell stereocilia and is essential for staircase formation of the hair bundle. Proc Natl Acad Sci U S A 100:13958-63 (2003) doi:10.1073/pnas.2334417100
